Regulator: BMP4
Type: protein
Organism: Homo sapiens
Identifier: P12644
Protein name: Bone morphogenetic protein 4

Targets:
- BMP4 up-regulates MRTFA (indirect). PMID 21673106
- BMP4 up-regulates BMP4 by binding. PMID 11178121
- BMP4 up-regulates BMPR1A by binding. PMID 26330344
- BMP4 up-regulates BMPR1A/1B/2 (complex) by binding. PMID 7673243
- BMP4 up-regulates the activity of BMPR1A/1B/2 (complex) by binding. PMID 11282024, PMID 8006002
- BMP4 up-regulates BMPR2 by binding; target in BMPR1A/1B/2. PMID 7673243, PMID 8006002